A biosynthetic gene cluster
Organism: Moorena bouillonii VPG 18-100 (NCBI taxon 3458927)
Biosynthetic class: NRPS; PKS, Type I
Locus: PV754024, positions 1-29514. Evidence linking the locus to the compound: Correlation of genomic and metabolomic data [doi:10.1021/acs.jnatprod.5c00963]
Annotation: completeness unknown, quality questionable.

References: doi:10.1021/acs.jnatprod.5c00963, doi:10.1021/np000104n, doi:10.1016/S0040-4039(98)02451-4

This cluster makes Lyngbyapeptin A (MIBiG BGC0003361).

Compounds
- Lyngbyapeptin A: C37H55N5O6S, 697.3873 Da; SMILES [H]/C(C(N(C)[C@@H](CC1=CC=C(C=C1)OC)C(N(C)[C@@H](CC(C)C)C(N(C)[C@@H]([C@@H](C)CC)C(N(CCC2)[C@@H]2C3=NC=CS3)=O)=O)=O)=O)=C(C)/OC; bioactivity: Receptor antagonist (tested, not observed); structure evidence: NMR [doi:10.1021/np000104n, doi:10.1016/S0040-4039(98)02451-4]; database ids pubchem:21775293